MCEE, methylmalonyl CoA epimerase (Macaca mulatta)
==================================================

Lipid-related gene in the LIPID MAPS Proteome Database (LMP014354). Gene ID 704094. UniProt F6VQY5.

Alternate names: methylmalonyl CoA epimerase;
Map Location: chromosome:13
KEGG pathways: Carbon metabolism; Glyoxylate and dicarboxylate metabolism; Metabolic pathways; Propanoate metabolism; Valine, leucine and isoleucine degradation
GO function: methylmalonyl-CoA epimerase activity (IEA)
GO process: L-methylmalonyl-CoA metabolic process (IEA)
GO component: mitochondrion (IEA)
Domains: Glyoxalase/Bleomycin resistance protein/Dihydroxybiphenyl dioxygenase; Methylmalonyl-CoA epimerase